NAME (cpd13429) in ModelSEED biochemistry

formula C21H16O8, charge 0, mass 396.0; SMILES COC(=O)Cc1cc2c(c(O)c1C(=O)CC(C)=O)C(=O)c1c(O)cccc1C2=O; InChIKey QBPKMZSXGLNWOB-UHFFFAOYSA-N

Synonyms: 7-acetoacetyl-8-hydroxy-6-(2-methoxy-2-oxoethyl)-9,10-dioxo-9,10-dihydroanthracen-1-olate; Nogalonic acid methyl ester; methyl [4,5-dihydroxy-9,10-dioxo-3-(3-oxobutanoyl)-9,10-dihydroanthracen-2-yl]acetate; methyl nogalonate; nogalonic acid methyl ester; nogalonic acid methyl ester(1-)

KEGG C12415; MetaCyc CPD-15806; ChEBI 84345

Formed in:
- S-Adenosyl-L-methionine + Nogalonic acid <=> S-Adenosyl-homocysteine + NAME (rxn07140, EC 2.1.1.-)
- auraviketone <=> NAME (rxn47195, EC 5.5.1.23)
Consumed in:
- NAME <=> Auraviketone (rxn07141, EC 5.5.1.23)
- 2 H+ + NAME <=> Dihydro-NAME (rxn07142)
- NAME <=> Nogalaviketone (rxn16169, EC 5.5.1.26)